# Glutamate synthase [NADH] (GLT1, YDL171C, UniProt Q12680); also called NADH-GOGAT

Organism: Saccharomyces cerevisiae S288C
EC: 1.4.1.14
General function: Involved in catalytic activity
Specific function: Forms L-glutamate from L-glutamine and 2-oxoglutarate. Represents an alternative pathway to L-glutamate dehydrogenase for the biosynthesis of L-glutamate. Participates with glutamine synthetase in ammonia assimilation processes. The enzyme is specific for NADH, L-glutamine and 2-oxoglutarate

## Pathways
Glutamate Metabolism (PW002376); Nitrogen metabolism (PW002504); Alanine, aspartate and glutamate metabolism (ec00250); Nitrogen metabolism (ec00910)

## Reactions
L-Glutamine + Oxoglutaric acid + hydron + NADH => L-Glutamic acid + NAD
L-Glutamine + Oxoglutaric acid + NADH => NAD + L-Glutamic acid
NADH + Oxoglutaric acid + L-Glutamine + hydron => L-Glutamic acid + NAD

## Metabolites
L-Glutamine; NAD; NADH; Oxoglutaric acid; L-Glutamic acid; NAD(+); hydron

## Gene Ontology
Function: nucleotide binding; FAD or FADH2 binding; glutamate synthase activity, NADH or NADPH as acceptor; FMN binding; ion binding; catalytic activity; cation binding; metal ion binding; transition metal ion binding; iron ion binding; oxidoreductase activity, acting on the CH-NH2 group of donors, NAD or NADP as acceptor; oxidoreductase activity, acting on the CH-NH2 group of donors; glutamate synthase activity; metal cluster binding; binding; iron-sulfur cluster binding; nucleoside binding; purine nucleoside binding; oxidoreductase activity; adenyl nucleotide binding
Process: glutamate metabolic process; glutamate biosynthetic process; metabolic process; nitrogen compound metabolic process; cellular metabolic process; cellular amino acid and derivative metabolic process; cellular amino acid metabolic process; glutamine family amino acid metabolic process; oxidation reduction

## References
PMID 8923741, PMID 9169867, PMID 7836314, PMID 4362465, PMID 14562106